Relations of Homo sapiens CARS1 in Comparative Toxicogenomics Database, through Pathway Commons
This database curates links between chemicals and genes. Its gene-to-gene pairs are inferred by rule, often only because both genes are linked to the same chemical, so the cited papers may not show a direct effect.

CARS1 has its expression controlled by FGF2 [PMID 37664457]; INS [PMID 28628672]; NOG [PMID 27188386]; PIK3CA [PMID 20453058].
CARS1 has its state changed by ABCC1 [PMID 12018890, 23052202, 26598702]; AQP9 [PMID 15336539, 16968895, 19100828, 23563754, 25953102, 26598702]; CSF3 [PMID 22940758, 26598702]; OGA; SLC2A1 [PMID 17064664, 26598702].
CARS1 is affected by 1,1,1-Trichloro-2-(o-chlorophenyl)-2-(p-chlorophenyl)ethane [PMID 19371625]; 17alpha-ethynylestradiol [PMID 20170705, 26865667]; 2,2',4,4'-Tetrabromodiphenyl ether [PMID 19095052]; 3-isobutyl-1-methyl-7H-xanthine [PMID 28628672]; 4,4'-sulfonyldiphenol [PMID 34186270]; 4-phenylbutyric acid [PMID 14583596]; 8-Br-cAMP [PMID 22079614]; AM-251 [PMID 16500647]; Aflatoxin B2 alpha [PMID 30157460]; Arsenic Trioxide [PMID 12852829, 24356939, 26598702]; Bisphenol B [PMID 34186270]; FR900359 [PMID 37730182]; Lactic Acid [PMID 30851411]; N-methyl-4-phenylpyridinium [PMID 24810058]; S-(1,2-dichlorovinyl)-L-cysteine [PMID 33725128]; Silver [PMID 26014281]; T-2 toxin [PMID 26141394, 34581912]; Zinc deficiency [PMID 18593933]; acrylamide [PMID 32763439]; all-trans-retinoic acid [PMID 33167477]; antimycin A [PMID 33512557]; benzo[a]pyrene [PMID 24356939, 27901495]; benzo[a]pyrene diol epoxide I [PMID 19150397, 20018196]; benzo[e]pyrene [PMID 30157460]; bisphenol A [PMID 19371625, 20170705, 20678512, 21786754, 28628672, 29275510 and 8 more].
CARS1 is affected by bisphenol F [PMID 28628672]; cadmium dichloride [PMID 23741332, 25596134]; caffeine [PMID 35688186]; carbamazepine [PMID 25979313]; chloroacetaldehyde [PMID 25596134]; cidofovir anhydrous [PMID 25596134]; cisplatin [PMID 25596134, 27594783]; clodronic acid [PMID 25596134]; clozapine [PMID 34122009]; copper(II) sulfate [PMID 19549813]; cyclophosphamide [PMID 24356939]; cyclosporin A [PMID 20106945, 21632981, 25224403, 25562108, 25596134, 33631201]; deguelin [PMID 33512557]; dexamethasone [PMID 28628672]; dioxygen [PMID 25596134]; dorsomorphin [PMID 27188386]; entinostat [PMID 26272509, 27188386]; enzyme inhibitor [PMID 23301498]; fenpyroximate [PMID 33512557]; fulvestrant [PMID 31601247]; genistein [PMID 19371625, 26865667]; hexachlorocyclohexane [PMID 24356939]; hydrogen peroxide [PMID 21179406]; ifosfamide [PMID 25596134]; indometacin [PMID 28628672].
CARS1 is affected by ivermectin [PMID 32959892]; lamivudine [PMID 15784690]; lead(0) [PMID 31636367]; mercury dibromide [PMID 26272509, 27188386]; methapyrilene [PMID 30157460]; methotrexate [PMID 24449571]; methylmercury chloride [PMID 28001369]; nickel dichloride [PMID 17312168]; p-chloromercuribenzoic acid [PMID 26272509, 27188386]; perfluorononanoic acid [PMID 32588087]; perfluorooctane-1-sulfonic acid [PMID 36864359, 37528559]; potassium bromate [PMID 30559759]; potassium chromate [PMID 22714537]; pyrimidifen [PMID 33512557]; sulforaphane [PMID 31838189]; sunitinib [PMID 31533062]; tebufenpyrad [PMID 33512557]; thifluzamide [PMID 33512557]; titanium dioxide [PMID 30910687]; trichostatin A [PMID 24935251]; tunicamycin [PMID 22378314, 29453283]; valproic acid [PMID 24935251, 25979313, 28001369, 29501571]; zearalenone [PMID 19371625]; zidovudine [PMID 15784690]; zoledronic acid [PMID 20977926].